Relations of Homo sapiens 1,2-diacyl-sn-glycerol in Recon X, through Pathway Commons
Pathway Commons derived these pairs by rule from the database's reactions. Any PMIDs belong to those reactions, and may not test the pair.

1,2-diacyl-sn-glycerol is produced from cytidine 5'-monophosphate(2-) [PMID 10191259, 12221122]; phosphatidylethanolamine [PMID 10191259, 12221122].
1,2-diacyl-sn-glycerol is used to produce cytidine 5'-monophosphate(2-) [PMID 10191259, 10893425, 12216837, 12221122, 17132865]; phosphatidylethanolamine [PMID 10191259, 12221122].
1,2-diacyl-sn-glycerol reacts with CDP-ethanolamine(1-) [PMID 10191259, 10893425, 12216837, 12221122, 17132865].